Drug: Fuzapladib sodium hydrate (JAN)
KEGG drug D11919

## Properties
* Formula: C15H19F3N3O3S. Na. H2O
* Exact mass: 419.1103
* Mol weight: 419.40

## Efficacy
* Anti-inflammatory

## Targets
* ITGB2 (CD18)
* ITGAM (CD11B)

## Pathways of the targets
* Cell adhesion molecule (CAM) interaction (hsa04514)

## Classification
* Target-based classification of drugs > Cell surface molecules and ligands > Cell adhesion molecules: other families > Integrins > ITGAM (CD11B)
* Target-based classification of drugs > Cell surface molecules and ligands > Cell adhesion molecules: other families > Integrins > ITGB2 (CD18)

## Cross-references
* PubChem: 497620332
